FAM3A (Homo sapiens): relations recorded in Comparative Toxicogenomics Database

FAM3A is affected by Arsenic [PMID 25304211]; Resveratrol [PMID 23557933]; Selenium [PMID 19244175]; Vitamin E [PMID 19244175]; aflatoxin B1 [PMID 30157460]; benzo[a]pyrene [PMID 27901495]; bisphenol A [PMID 33376534]; hydralazine [PMID 17183730]; potassium chromate [PMID 22714537]; sunitinib [PMID 31533062]; valproic acid [PMID 17183730].